Carbon Tetrachloride (part 10 of 15)
Mus musculus, Comparative Toxicogenomics Database, MeSH D002251

- NR1I3 protein results in increased susceptibility to Carbon Tetrachloride (PMID 16273607)
- [PANX1 protein co-treated with Carbon Tetrachloride] affects the expression of NRP1 mRNA (PMID 29987408)
- [Carbon Tetrachloride co-treated with Ethanol] results in increased expression of NT5E mRNA (PMID 30517762)
- NT5E protein results in increased susceptibility to Carbon Tetrachloride (PMID 18263696)
- NUPR1 gene mutant form results in increased susceptibility to Carbon Tetrachloride (PMID 15962327)
- PANX1 protein affects the reaction [Carbon Tetrachloride results in decreased expression of OAT mRNA] (PMID 29987408)
- [Carbon Tetrachloride co-treated with Ethanol] results in decreased expression of OBP2A mRNA (PMID 30517762)
- ginkgolide A inhibits the reaction [Carbon Tetrachloride results in decreased expression of OCLN protein] (PMID 31697926)
- [Diethylnitrosamine co-treated with Carbon Tetrachloride] results in decreased expression of OGG1 mRNA (PMID 23288052)
- [PANX1 protein co-treated with Carbon Tetrachloride] affects the expression of OSGIN1 mRNA (PMID 29987408)
- PTGS1 gene mutant form inhibits the reaction [Carbon Tetrachloride results in increased expression of OSM mRNA] (PMID 25432964)
- SC 560 inhibits the reaction [Carbon Tetrachloride results in increased expression of OSM mRNA] (PMID 25432964)
- 2,3,5-trimethyl-6-(12-hydroxy-5,10-dodecadiynyl)-1,4-benzoquinone inhibits the reaction [PTGS1 gene mutant form inhibits the reaction [Carbon Tetrachloride results in increased expression of OSMR mRNA]] (PMID 25432964)
- [Carbon Tetrachloride co-treated with Tamoxifen] affects the expression of OSMR mRNA (PMID 29974145)
- Dinoprostone inhibits the reaction [PTGS1 gene mutant form inhibits the reaction [Carbon Tetrachloride results in increased expression of OSMR mRNA]] (PMID 25432964)
- OSMR protein affects the reaction [Carbon Tetrachloride results in increased expression of TIMP1 mRNA] (PMID 14999682)
- OSMR protein affects the reaction [Carbon Tetrachloride results in increased expression of TIMP2 mRNA] (PMID 14999682)
- PTGS1 gene mutant form inhibits the reaction [Carbon Tetrachloride results in increased expression of OSMR mRNA] (PMID 25432964)
- SC 560 inhibits the reaction [Carbon Tetrachloride results in increased expression of OSMR mRNA] (PMID 25432964)
- [Carbon Tetrachloride co-treated with Ethanol] results in increased expression of P2RY14 mRNA (PMID 30517762)
- [Carbon Tetrachloride co-treated with Ethanol] results in decreased expression of P2RY2 mRNA (PMID 30517762)
- [Carbon Tetrachloride co-treated with Ethanol] results in decreased expression of P2RY4 mRNA (PMID 30517762)
- [Carbon Tetrachloride co-treated with Ethanol] results in increased expression of P2RY6 mRNA (PMID 30517762)
- [Carbon Tetrachloride co-treated with Ethanol] results in increased expression of P4HA1 mRNA (PMID 30517762)
- STF 083010 inhibits the reaction [Carbon Tetrachloride results in increased expression of P4HA1 mRNA] (PMID 30538632)
- [Carbon Tetrachloride co-treated with Ethanol] results in increased expression of PAFAH1B3 mRNA (PMID 30517762)
- PAFAH2 protein affects the reaction [Carbon Tetrachloride results in increased abundance of 8-epi-prostaglandin F2alpha] (PMID 18024956)
- PLG gene mutant form promotes the reaction [Carbon Tetrachloride results in increased expression of PALD1 mRNA] (PMID 16006527)
- [Carbon Tetrachloride co-treated with Ethanol] results in increased expression of PANX1 mRNA (PMID 30517762)
- PANX1 protein affects the reaction [Carbon Tetrachloride results in increased expression of PYCARD mRNA] (PMID 29987408)
- PANX1 protein affects the reaction [Carbon Tetrachloride results in increased expression of TNFRSF1A protein] (PMID 29987408)
- PANX1 protein affects the reaction [Carbon Tetrachloride results in increased expression of TNFRSF1B protein] (PMID 29987408)
- PANX1 protein affects the reaction [Carbon Tetrachloride results in increased expression of XCL1 protein] (PMID 29987408)
- [PANX1 protein co-treated with Carbon Tetrachloride] affects the expression of PAPSS1 mRNA (PMID 29987408)
- [PANX1 protein co-treated with Carbon Tetrachloride] affects the expression of PAQR9 mRNA (PMID 29987408)
- [PANX1 protein co-treated with Carbon Tetrachloride] affects the expression of PKHD1L1 mRNA (PMID 29987408)
- [PANX1 protein co-treated with Carbon Tetrachloride] affects the expression of PSTPIP2 mRNA (PMID 29987408)
- [PANX1 protein co-treated with Carbon Tetrachloride] affects the expression of RMRP mRNA (PMID 29987408)
- [PANX1 protein co-treated with Carbon Tetrachloride] affects the expression of RNU12 mRNA (PMID 29987408)
- [PANX1 protein co-treated with Carbon Tetrachloride] affects the expression of RPS24-PS3 mRNA (PMID 29987408)
- [PANX1 protein co-treated with Carbon Tetrachloride] affects the expression of RTP3 mRNA (PMID 29987408)
- [PANX1 protein co-treated with Carbon Tetrachloride] affects the expression of S100A9 mRNA (PMID 29987408)
- [PANX1 protein co-treated with Carbon Tetrachloride] affects the expression of SAA4 mRNA (PMID 29987408)
- [PANX1 protein co-treated with Carbon Tetrachloride] affects the expression of SCARNA6 mRNA (PMID 29987408)
- [PANX1 protein co-treated with Carbon Tetrachloride] affects the expression of SDF2L1 mRNA (PMID 29987408)
- [PANX1 protein co-treated with Carbon Tetrachloride] affects the expression of SLC13A3 mRNA (PMID 29987408)
- [PANX1 protein co-treated with Carbon Tetrachloride] affects the expression of SLC16A10 mRNA (PMID 29987408)
- [PANX1 protein co-treated with Carbon Tetrachloride] affects the expression of SLC19A2 mRNA (PMID 29987408)
- [PANX1 protein co-treated with Carbon Tetrachloride] affects the expression of SLC35E3 mRNA (PMID 29987408)
- [PANX1 protein co-treated with Carbon Tetrachloride] affects the expression of SLCO2A1 mRNA (PMID 29987408)
- [PANX1 protein co-treated with Carbon Tetrachloride] affects the expression of SNORA34 mRNA (PMID 29987408)
- [PANX1 protein co-treated with Carbon Tetrachloride] affects the expression of SNORA69 mRNA (PMID 29987408)
- [PANX1 protein co-treated with Carbon Tetrachloride] affects the expression of SNORA75 mRNA (PMID 29987408)
- [PANX1 protein co-treated with Carbon Tetrachloride] affects the expression of SNORD118 mRNA (PMID 29987408)
- [PANX1 protein co-treated with Carbon Tetrachloride] affects the expression of SNORD3A mRNA (PMID 29987408)
- [PANX1 protein co-treated with Carbon Tetrachloride] affects the expression of SNORD93 mRNA (PMID 29987408)
- [PANX1 protein co-treated with Carbon Tetrachloride] affects the expression of TFF3 mRNA (PMID 29987408)
- [PANX1 protein co-treated with Carbon Tetrachloride] affects the expression of THEM7 mRNA (PMID 29987408)
- [PANX1 protein co-treated with Carbon Tetrachloride] affects the expression of TIMP2 protein (PMID 29987408)
- [PANX1 protein co-treated with Carbon Tetrachloride] affects the expression of TMEM19 mRNA (PMID 29987408)
- [PANX1 protein co-treated with Carbon Tetrachloride] affects the expression of TNF protein (PMID 29987408)
- [PANX1 protein co-treated with Carbon Tetrachloride] affects the expression of TUBA4A mRNA (PMID 29987408)
- [PANX1 protein co-treated with Carbon Tetrachloride] affects the expression of VPS33B mRNA (PMID 29987408)
- [PANX1 protein co-treated with Carbon Tetrachloride] affects the phosphorylation of RELA protein (PMID 29987408)
- N-(oxo-5,6-dihydrophenanthridin-2-yl)-N,N-dimethylacetamide hydrochloride inhibits the reaction [Carbon Tetrachloride results in increased expression of PARP1 protein] (PMID 27318789)
- puerarin inhibits the reaction [Carbon Tetrachloride results in increased expression of PARP1 protein] (PMID 27318789)
- [Carbon Tetrachloride co-treated with Ethanol] results in increased expression of PBK mRNA (PMID 30517762)
- Anthocyanins inhibits the reaction [Carbon Tetrachloride results in increased expression of PCNA protein] (PMID 30056145)
- ginsan promotes the reaction [Carbon Tetrachloride results in increased expression of PCNA protein] (PMID 19913046)
- HTS 466284 promotes the reaction [Carbon Tetrachloride results in increased expression of PCNA protein] (PMID 25566828)
- Lipids inhibits the reaction [Carbon Tetrachloride results in increased expression of PCNA protein] (PMID 25445725)
- myricitrin promotes the reaction [Carbon Tetrachloride results in increased expression of PCNA protein] (PMID 25656916)
- [Carbon Tetrachloride co-treated with Ethanol] results in decreased expression of PDCD4 mRNA (PMID 30517762)
- [Carbon Tetrachloride co-treated with Ethanol] results in increased expression of PDE1A mRNA (PMID 30517762)
- [Carbon Tetrachloride co-treated with Ethanol] results in increased expression of PDE5A mRNA (PMID 30517762)
- fuzheng huayu inhibits the reaction [Carbon Tetrachloride results in increased expression of PDGFB mRNA] (PMID 38042390)
- S1PR2 protein affects the reaction [Carbon Tetrachloride results in increased expression of PDGFB mRNA] (PMID 17341687)
- Silymarin inhibits the reaction [Carbon Tetrachloride results in increased expression of PDGFB protein] (PMID 32956689)
- tianhuang inhibits the reaction [Carbon Tetrachloride results in increased expression of PDGFB mRNA] (PMID 38042390)
- Vildagliptin inhibits the reaction [Carbon Tetrachloride results in increased expression of PDGFB protein] (PMID 32956689)
- GSK5182 inhibits the reaction [Carbon Tetrachloride results in increased expression of PDGFRB mRNA] (PMID 34191077)
- PPARD protein affects the reaction [Carbon Tetrachloride results in increased expression of PDGFRB mRNA] (PMID 18038451)
- tetramethylpyrazine inhibits the reaction [Carbon Tetrachloride results in increased expression of PDGFRB mRNA] (PMID 27477297)
- tetramethylpyrazine inhibits the reaction [Carbon Tetrachloride results in increased expression of PDGFRB protein] (PMID 27477297)
- [Carbon Tetrachloride co-treated with Ethanol] results in increased expression of PDLIM2 mRNA (PMID 30517762)
- curcumol inhibits the reaction [Carbon Tetrachloride results in increased expression of PECAM1 protein] (PMID 33549628)
- [Carbon Tetrachloride co-treated with Ethanol] results in decreased expression of PFKFB1 mRNA (PMID 30517762)
- [Carbon Tetrachloride co-treated with Ethanol] results in increased expression of PFKL mRNA (PMID 30517762)
- [Carbon Tetrachloride co-treated with Ethanol] results in increased expression of PIK3CG mRNA (PMID 30517762)
- Sirolimus inhibits the reaction [Carbon Tetrachloride results in increased expression of PINK1 protein] (PMID 35405287)
- [Carbon Tetrachloride co-treated with Ethanol] results in increased expression of PLA2G7 mRNA (PMID 30517762)
- [Carbon Tetrachloride co-treated with 1-trifluoromethoxyphenyl-3-(1-propionylpiperidine-4-yl)urea] results in increased expression of PLAT mRNA (PMID 25827057)
- PLAT protein affects the reaction [Carbon Tetrachloride results in increased expression of TIMP1 protein] (PMID 17944888)
- [Carbon Tetrachloride co-treated with 1-trifluoromethoxyphenyl-3-(1-propionylpiperidine-4-yl)urea] results in increased expression of PLAU mRNA (PMID 25827057)
- [Carbon Tetrachloride co-treated with Ethanol] results in increased expression of PLAU mRNA (PMID 30517762)
- PLG gene mutant form promotes the reaction [Carbon Tetrachloride results in increased expression of PLK1 mRNA] (PMID 16006527)
- PLG gene mutant form promotes the reaction [Carbon Tetrachloride results in increased expression of PMF1 mRNA] (PMID 16006527)
- PLG gene mutant form promotes the reaction [Carbon Tetrachloride results in increased expression of PNLIPRP1 mRNA] (PMID 16006527)
- PLG gene mutant form promotes the reaction [Carbon Tetrachloride results in increased expression of PRSS2 mRNA] (PMID 16006527)
- PLG gene mutant form promotes the reaction [Carbon Tetrachloride results in increased expression of PTTG1 mRNA] (PMID 16006527)
- PLG gene mutant form promotes the reaction [Carbon Tetrachloride results in increased expression of SAA1 mRNA] (PMID 16006527)
- PLG gene mutant form promotes the reaction [Carbon Tetrachloride results in increased expression of SLC51A mRNA] (PMID 16006527)
- PLG gene mutant form promotes the reaction [Carbon Tetrachloride results in increased expression of STMN1 mRNA] (PMID 16006527)
- PLG gene mutant form promotes the reaction [Carbon Tetrachloride results in increased expression of TRY4 mRNA] (PMID 16006527)
- PLG protein affects the susceptibility to Carbon Tetrachloride (PMID 16006527)
- PLG protein inhibits the reaction [Carbon Tetrachloride results in increased expression of VWF protein] (PMID 14716496)
- [Carbon Tetrachloride co-treated with Ethanol] results in increased expression of PLOD2 mRNA (PMID 30517762)
- Diethylnitrosamine promotes the reaction [Carbon Tetrachloride results in decreased expression of POLB mRNA] (PMID 23288052)
- POMC protein inhibits the reaction [Carbon Tetrachloride results in increased expression of PTGS2 protein] (PMID 16508911)
- POMC protein inhibits the reaction [Carbon Tetrachloride results in increased expression of TGFB1 mRNA] (PMID 16508911)
- POMC protein inhibits the reaction [Carbon Tetrachloride results in increased expression of TIMP1 mRNA] (PMID 16508911)
- POMC protein inhibits the reaction [Carbon Tetrachloride results in increased expression of TIMP1 protein] (PMID 16508911)
- POMC protein inhibits the reaction [Carbon Tetrachloride results in increased expression of TIMP2 mRNA] (PMID 16508911)
- POMC protein inhibits the reaction [Carbon Tetrachloride results in increased expression of TNF mRNA] (PMID 16508911)
- POMC protein inhibits the reaction [Carbon Tetrachloride results in increased expression of VCAM1 mRNA] (PMID 16508911)
- [Carbon Tetrachloride co-treated with Ethanol] results in increased expression of POSTN mRNA (PMID 30517762)
- curcumol inhibits the reaction [Carbon Tetrachloride results in increased expression of POSTN protein] (PMID 32344006)
- PPARA gene mutant form results in increased susceptibility to Carbon Tetrachloride (PMID 15375163)
- PPARD protein affects the reaction [Carbon Tetrachloride results in increased expression of RELA protein] (PMID 18038451)
- PPARD protein affects the reaction [Carbon Tetrachloride results in increased expression of S100A6 mRNA] (PMID 18038451, 18622026)
- PPARD protein affects the reaction [Carbon Tetrachloride results in increased expression of TAP1 mRNA] (PMID 18038451)
- PPARD protein affects the reaction [Carbon Tetrachloride results in increased expression of TGM2 mRNA] (PMID 18038451)
- PPARD protein affects the reaction [Carbon Tetrachloride results in increased expression of TNC mRNA] (PMID 18038451)
- PPARD protein affects the reaction [Carbon Tetrachloride results in increased expression of TNF mRNA] (PMID 18622026)
- PPARD protein affects the reaction [Carbon Tetrachloride results in increased expression of TNFRSF12A mRNA] (PMID 18038451, 18622026)
- PPARD protein affects the reaction [Carbon Tetrachloride results in increased expression of TNFRSF12A protein] (PMID 18038451)
- PPARD protein affects the reaction [Carbon Tetrachloride results in increased expression of TNIP1 mRNA] (PMID 18038451)
- PPARD protein affects the reaction [Carbon Tetrachloride results in increased expression of VIM mRNA] (PMID 18038451)
- PPARD protein affects the susceptibility to Carbon Tetrachloride (PMID 18622026)
- [alisol B co-treated with Dietary Fats co-treated with Carbon Tetrachloride] results in decreased expression of PPARG mRNA (PMID 35745142)
- alisol B inhibits the reaction [[Dietary Fats co-treated with Carbon Tetrachloride] results in increased expression of PPARG mRNA] (PMID 35745142)
- [Dietary Fats co-treated with Carbon Tetrachloride] results in increased expression of PPARG mRNA (PMID 35745142)
- [Ethanol co-treated with Carbon Tetrachloride co-treated with 4-O-methylhonokiol] results in decreased expression of PPARG mRNA (PMID 28689299)
- hesperetin analog inhibits the reaction [Carbon Tetrachloride results in decreased expression of PPARG mRNA] (PMID 28428136)
- hesperetin analog inhibits the reaction [Carbon Tetrachloride results in decreased expression of PPARG protein] (PMID 28428136)
- Silymarin inhibits the reaction [Carbon Tetrachloride results in decreased expression of PPARG mRNA] (PMID 28428136)
- Silymarin inhibits the reaction [Carbon Tetrachloride results in decreased expression of PPARG protein] (PMID 28428136)
- [Carbon Tetrachloride co-treated with Ethanol] results in decreased expression of PPARGC1B mRNA (PMID 30517762)
- Quercetin inhibits the reaction [Carbon Tetrachloride results in decreased expression of PRDX1 mRNA] (PMID 25471833)
- Quercetin inhibits the reaction [Carbon Tetrachloride results in decreased expression of PRDX2 mRNA] (PMID 25471833)
- Quercetin inhibits the reaction [Carbon Tetrachloride results in decreased expression of PRDX3 mRNA] (PMID 25471833)
- Quercetin inhibits the reaction [Carbon Tetrachloride results in decreased expression of PRDX5 mRNA] (PMID 25471833)
- Quercetin inhibits the reaction [Carbon Tetrachloride results in decreased expression of PRDX6 mRNA] (PMID 25471833)
- [Carbon Tetrachloride co-treated with Ethanol] results in increased expression of PRG2 mRNA (PMID 30517762)
- Sirolimus inhibits the reaction [Carbon Tetrachloride results in increased expression of PRKN protein] (PMID 35405287)
- [Carbon Tetrachloride co-treated with Diethylnitrosamine] results in increased expression of PROM1 mRNA (PMID 23288052)
- [Carbon Tetrachloride co-treated with Ethanol] results in increased expression of PSTPIP1 mRNA (PMID 30517762)
- [Carbon Tetrachloride co-treated with Ethanol] results in increased expression of PTAFR mRNA (PMID 30517762)
- GANT 61 inhibits the reaction [Carbon Tetrachloride results in increased expression of PTCH1 mRNA] (PMID 31816328)
- [Carbon Tetrachloride co-treated with Ethanol] results in increased expression of PTGIS mRNA (PMID 30517762)
- 2,3,5-trimethyl-6-(12-hydroxy-5,10-dodecadiynyl)-1,4-benzoquinone inhibits the reaction [PTGS1 gene mutant form inhibits the reaction [Carbon Tetrachloride results in increased phosphorylation of STAT3 protein]] (PMID 25432964)
- 2,3,5-trimethyl-6-(12-hydroxy-5,10-dodecadiynyl)-1,4-benzoquinone inhibits the reaction [PTGS1 gene mutant form promotes the reaction [Carbon Tetrachloride results in increased expression of TNF protein]] (PMID 25432964)
- Dinoprostone inhibits the reaction [PTGS1 gene mutant form inhibits the reaction [Carbon Tetrachloride results in increased expression of TIMP1 protein]] (PMID 25432964)
- Dinoprostone inhibits the reaction [PTGS1 gene mutant form inhibits the reaction [Carbon Tetrachloride results in increased phosphorylation of STAT3 protein]] (PMID 25432964)
- Dinoprostone inhibits the reaction [PTGS1 gene mutant form promotes the reaction [Carbon Tetrachloride results in increased expression of PTGS2 protein]] (PMID 25432964)
- Dinoprostone inhibits the reaction [PTGS1 gene mutant form promotes the reaction [Carbon Tetrachloride results in increased expression of TNF protein]] (PMID 25432964)
- PTGS1 gene mutant form inhibits the reaction [Carbon Tetrachloride results in increased expression of TIMP1 protein] (PMID 25432964)
- PTGS1 gene mutant form inhibits the reaction [Carbon Tetrachloride results in increased phosphorylation of STAT3 protein] (PMID 25432964)
- PTGS1 gene mutant form promotes the reaction [Carbon Tetrachloride results in increased abundance of Leukotriene C4] (PMID 25432964)
- PTGS1 gene mutant form promotes the reaction [Carbon Tetrachloride results in increased abundance of Leukotriene D4] (PMID 25432964)
- PTGS1 gene mutant form promotes the reaction [Carbon Tetrachloride results in increased abundance of Leukotriene E4] (PMID 25432964)
- PTGS1 gene mutant form promotes the reaction [Carbon Tetrachloride results in increased expression of PTGS2 protein] (PMID 25432964)
- PTGS1 gene mutant form promotes the reaction [Carbon Tetrachloride results in increased expression of TNF protein] (PMID 25432964)
- PTGS1 gene mutant form results in increased susceptibility to Carbon Tetrachloride (PMID 25432964)
- 2-(2-amino-3-methoxyphenyl)-4H-1-benzopyran-4-one inhibits the reaction [Carbon Tetrachloride results in increased expression of PTGS2 protein] (PMID 26218279)
- alisol B 23-acetate inhibits the reaction [Carbon Tetrachloride results in increased expression of PTGS2 protein] (PMID 37573684)
- Berberine inhibits the reaction [Carbon Tetrachloride results in increased expression of PTGS2 protein] (PMID 21095217)
- bifendate inhibits the reaction [Carbon Tetrachloride results in increased expression of PTGS2 protein] (PMID 24975834)
- [Carbon Tetrachloride results in increased susceptibility to Artesunate] which results in increased expression of PTGS2 mRNA (PMID 30551460)
- [Carbon Tetrachloride results in increased susceptibility to Artesunate] which results in increased expression of PTGS2 protein (PMID 30551460)
- Colchicine inhibits the reaction [Carbon Tetrachloride results in increased expression of PTGS2 protein] (PMID 37573684)
- epigallocatechin gallate inhibits the reaction [Carbon Tetrachloride results in increased expression of PTGS2 mRNA] (PMID 20438794)
- epigallocatechin gallate inhibits the reaction [Carbon Tetrachloride results in increased expression of PTGS2 protein] (PMID 20438794)
- ferulic acid inhibits the reaction [Carbon Tetrachloride results in increased expression of PTGS2 mRNA] (PMID 21291945)
- ferulic acid inhibits the reaction [Carbon Tetrachloride results in increased expression of PTGS2 protein] (PMID 21291945)
- ginsenoside Rg1 inhibits the reaction [Carbon Tetrachloride results in increased expression of PTGS2 protein] (PMID 29964319)
- Glycyrrhizic Acid inhibits the reaction [Carbon Tetrachloride results in increased expression of PTGS2 mRNA] (PMID 17917259)
- Glycyrrhizic Acid inhibits the reaction [Carbon Tetrachloride results in increased expression of PTGS2 protein] (PMID 17917259)
- Lipids inhibits the reaction [Carbon Tetrachloride results in increased expression of PTGS2 protein] (PMID 25445725)
- myricitrin inhibits the reaction [Carbon Tetrachloride results in increased expression of PTGS2 protein] (PMID 25656916)
- neohesperidin dihydrochalcone inhibits the reaction [Carbon Tetrachloride results in increased expression of PTGS2 protein] (PMID 24530446)
- Nitroprusside inhibits the reaction [Carbon Tetrachloride results in increased expression of PTGS2 mRNA] (PMID 16874658)
- Plant Extracts inhibits the reaction [Carbon Tetrachloride results in increased expression of PTGS2 protein] (PMID 20589743)
- pyrazolanthrone inhibits the reaction [Carbon Tetrachloride results in increased expression of PTGS2 protein] (PMID 26218279)
- Quercetin inhibits the reaction [Carbon Tetrachloride results in increased expression of PTGS2 protein] (PMID 22902988, 26218279)
- rossicaside B inhibits the reaction [Carbon Tetrachloride results in increased expression of PTGS2 protein] (PMID 19793341)
- Rutin inhibits the reaction [Carbon Tetrachloride results in increased expression of PTGS2 protein] (PMID 22902988)
- SB 203580 inhibits the reaction [Carbon Tetrachloride results in increased expression of PTGS2 protein] (PMID 26218279)
- SC 560 promotes the reaction [Carbon Tetrachloride results in increased expression of PTGS2 protein] (PMID 25432964)
- Silymarin inhibits the reaction [Carbon Tetrachloride results in increased expression of PTGS2 protein] (PMID 21095217)
- S-methylisothiopseudouronium analog inhibits the reaction [Carbon Tetrachloride results in increased expression of PTGS2 mRNA] (PMID 16874658)
- S-methylisothiopseudouronium analog inhibits the reaction [Carbon Tetrachloride results in increased expression of PTGS2 protein] (PMID 16874658)
- [Carbon Tetrachloride co-treated with Ethanol] results in increased expression of PYCARD mRNA (PMID 30517762)
- [Cadmium co-treated with Carbon Tetrachloride] affects the phosphorylation of RAF protein (PMID 33866181)
- alisol B inhibits the reaction [[Dietary Fats co-treated with Carbon Tetrachloride] results in decreased expression of RARA mRNA] (PMID 35745142)
- [Carbon Tetrachloride co-treated with Diethylnitrosamine] results in decreased expression of RARA mRNA (PMID 26778414)
- [Dietary Fats co-treated with Carbon Tetrachloride] results in decreased expression of RARA mRNA (PMID 35745142)
- [Carbon Tetrachloride co-treated with Ethanol] results in increased expression of RASA3 mRNA (PMID 30517762)
- [Carbon Tetrachloride co-treated with Ethanol] results in increased expression of RASAL1 mRNA (PMID 30517762)
- [Carbon Tetrachloride co-treated with Ethanol] results in increased expression of RASSF1 mRNA (PMID 30517762)
- RDH13 protein promotes the reaction [Carbon Tetrachloride results in increased expression of TGFB1 mRNA] (PMID 27865848)
- RDH13 protein promotes the reaction [Carbon Tetrachloride results in increased expression of TIMP1 mRNA] (PMID 27865848)
- RDH13 protein promotes the reaction [Carbon Tetrachloride results in increased expression of TIMP1 protein] (PMID 27865848)
- RDH13 results in increased susceptibility to Carbon Tetrachloride (PMID 27865848)
- alisol B inhibits the reaction [[Dietary Fats co-treated with Carbon Tetrachloride] results in increased phosphorylation of RELA protein] (PMID 35745142)
- bifendate inhibits the reaction [Carbon Tetrachloride results in increased phosphorylation of RELA protein] (PMID 24975834)
- Carbon Tetrachloride results in increased activity of and results in increased localization of RELA protein (PMID 21291945)
- Carbon Tetrachloride results in increased expression of and affects the localization of RELA protein (PMID 24973641)
- [Dietary Fats co-treated with Carbon Tetrachloride] results in increased phosphorylation of RELA protein (PMID 35745142)
- ferulic acid inhibits the reaction [Carbon Tetrachloride results in increased activity of and results in increased localization of RELA protein] (PMID 21291945)
- ganoderic acid A inhibits the reaction [Carbon Tetrachloride results in increased phosphorylation of RELA protein] (PMID 34029542)
- ginkgolide A inhibits the reaction [Carbon Tetrachloride results in increased expression of RELA protein] (PMID 31697926)
- Lipids inhibits the reaction [Carbon Tetrachloride results in increased expression of RELA protein] (PMID 25445725)
- N-(oxo-5,6-dihydrophenanthridin-2-yl)-N,N-dimethylacetamide hydrochloride inhibits the reaction [Carbon Tetrachloride results in increased expression of RELA protein] (PMID 27318789)
- puerarin inhibits the reaction [Carbon Tetrachloride results in increased expression of RELA protein] (PMID 27318789)
- Quercetin inhibits the reaction [Carbon Tetrachloride affects the localization of RELA protein] (PMID 27601294)
- Rutin inhibits the reaction [Carbon Tetrachloride affects the localization of RELA protein] (PMID 29522708)
- ruxolitinib inhibits the reaction [Carbon Tetrachloride results in increased expression of and affects the localization of RELA protein] (PMID 24973641)
- Silymarin inhibits the reaction [Carbon Tetrachloride results in increased expression of RELA mRNA] (PMID 32956689)
- Silymarin inhibits the reaction [Carbon Tetrachloride results in increased expression of RELA protein] (PMID 22386810)
- Silymarin inhibits the reaction [Carbon Tetrachloride results in increased phosphorylation of RELA protein] (PMID 32956689)
- tianhuang inhibits the reaction [Carbon Tetrachloride results in increased phosphorylation of RELA protein] (PMID 38042390)
- Tretinoin inhibits the reaction [Carbon Tetrachloride results in increased activity of RELA protein] (PMID 18397230)
- Vildagliptin inhibits the reaction [Carbon Tetrachloride results in increased expression of RELA mRNA] (PMID 32956689)
- Vildagliptin inhibits the reaction [Carbon Tetrachloride results in increased phosphorylation of RELA protein] (PMID 32956689)
- [Carbon Tetrachloride co-treated with Ethanol] results in increased expression of RGCC mRNA (PMID 30517762)
- [Carbon Tetrachloride co-treated with Ethanol] results in increased expression of RGS10 mRNA (PMID 30517762)
